Paper: PMC8305852
Pathway figure: Influence of Genotype on High Glucosinolate Synthesis Lines of Brassica rapa
